# The T4 Immunity (T4 Imm) Family (TC 1.E.9)

Transporter Classification Database family. Class 1: Channels/Pores; subclass 1.E: Holins. 13 transport systems.

1.E.9.1.1  Immunity protein Phage T4Immunity protein (83 aas; spP08986)
Protein: imm (P08986) - Immunity protein - Enterobacteria phage T4 (Bacteriophage T4) - 2 TMS - Host membrane / Single-pass membrane protein
PMIDs: 2746737, 3350013, 12626685

1.E.9.1.2  Putative holin
Example: Putative holin of Granulicella mallensis [Acidobacteria]
Protein: G8P203 - Putative uncharacterized protein - Granulicella mallensis (strain ATCC BAA-1857 / DSM 23137 / MP5ACTX8) - 2 TMS

1.E.9.1.3  Putative holin
Example: Putative holin of Terriglobus saanensis [Acidobacteria]
Protein: E8UXY3 - Putative uncharacterized protein - Terriglobus saanensis (strain ATCC BAA-1853 / DSM 23119 / SP1PR4) - 2 TMS

1.E.9.1.4  2 TMS protein of 87 aas
Example: Protein of 87 aas of Clostridium hylemonae (C0BVR9) [Bacteria]
Protein: C0BVR9 - Putative uncharacterized protein - Clostridium hylemonae DSM 15053 - 2 TMS

1.E.9.1.5  3 TMS phage protein, Gp75, of 105 aas. TMSs 2-3 are homologous to TMSs 1-2 in 1.E.9.1.4.
Example: Gp75 of Mycobacterium phage Bethlehem (Q5J5E8) [Bacteria]
Protein: Q5J5E8 - Gp75 - Mycobacterium phage Bethlehem - 3 TMS

1.E.9.1.6  Immunity protein
Example: Immunity protein of Niastella koreensis [Bacterioidetes]
Protein: G8TN58 - Immunity protein, putative - Niastella koreensis (strain DSM 17620 / KACC 11465 / GR20-10) - 2 TMS

1.E.9.1.7  Immunity protein
Example: Immunity protein of Prochlorococcus marinus [Cyanobacteria]
Protein: A8G5V5 - Putative uncharacterized protein - Prochlorococcus marinus (strain MIT 9215) - 1 TMS

1.E.9.1.8  Signal peptide transmembrane protein
Example: Signal peptide membrane protein of Burkholderia xenovorans [Proteobacteria]
Protein: Q140Y9 - Putative signal peptide transmembrane protein - Burkholderia xenovorans (strain LB400) - 2 TMS

1.E.9.1.9  Putative holin
Example: Putative holin of Acidithiobacillus ferrivorans [Proteobacteria]
Protein: G0JLM6 - Putative uncharacterized protein - Acidithiobacillus ferrivorans SS3 - 2 TMS

1.E.9.1.10  Putative holin
Example: Putative holin of Gemmatimonas aurantiaca [Gemmatimonadetes]
Protein: C1A5F4 - Hypothetical membrane protein - Gemmatimonas aurantiaca (strain T-27 / DSM 14586 / JCM 11422 / NBRC 100505) - 2 TMS

1.E.9.1.11  Putative holin
Example: Putative holin of Chlorobium tepidum [Chlorobi]
Protein: Q8KCM5 - Putative uncharacterized protein - Chlorobium tepidum (strain ATCC 49652 / DSM 12025 / TLS) - 2 TMS

1.E.9.1.12  Putative holin
Example: Putative holin of Chlorobaculum parva [Chlorobi]
Protein: B3QMN8 - Putative uncharacterized protein - Chlorobaculum parvum (strain NCIB 8327) - 2 TMS

1.E.9.1.13  
Substrates: protein polypeptide chain
Protein: WYD62226.1